# UDPMurNAc(oyl-L-Ala-gamma-D-Glu-L-Lys-D-Ala-D-Lac)
KEGG compound C20869
Also called: UDP-N-acetylmuramoyl-L-alanyl-gamma-D-glutamyl-L-lysyl-D-alanyl-D-lactate; UDP-N-acetylmuramoyl-L-alanyl-D-glutamyl-L-lysyl-D-alanyl-D-lactate

## Properties
Formula: C40H64N8O27P2
Exact mass: 1150.3356
Mol weight: 1150.92

## Pathways
Vancomycin resistance (map01502)

## Cross-references
PubChem: 254741335
